L-tryptophan biosynthesis in Stenotrophomonas maltophilia (strain K279a)

Class: Amino-acid biosynthesis

Sub-pathway: L-tryptophan from chorismate
Step 2 of 5: Anthranilate phosphoribosyltransferase, gene trpD (Smlt4310), UniProt B2FKL2, EC 2.4.2.18
  N-(5-phospho-beta-D-ribosyl)anthranilate + diphosphate = 5-phospho-alpha-D-ribose 1-diphosphate + anthranilate [RHEA:11768]
  Cofactors: Mg(2+)
  Function: Catalyzes the transfer of the phosphoribosyl group of 5-phosphorylribose-1-pyrophosphate (PRPP) to anthranilate to yield N-(5'-phosphoribosyl)-anthranilate (PRA).
  Evidence for the pathway: by sequence model
Step 3 of 5: N-(5'-phosphoribosyl)anthranilate isomerase, gene trpF (Smlt3423), UniProt B2FNZ5, EC 5.3.1.24
  N-(5-phospho-beta-D-ribosyl)anthranilate = 1-(2-carboxyphenylamino)-1-deoxy-D-ribulose 5-phosphate [RHEA:21540]
  Evidence for the pathway: by sequence model
Step 4 of 5: Indole-3-glycerol phosphate synthase, gene trpC (Smlt4309), UniProt B2FKL1, EC 4.1.1.48
  1-(2-carboxyphenylamino)-1-deoxy-D-ribulose 5-phosphate + H(+) = (1S,2R)-1-C-(indol-3-yl)glycerol 3-phosphate + CO2 + H2O [RHEA:23476]
  Evidence for the pathway: by sequence model
Step 5 of 5: Tryptophan synthase beta chain, gene trpB (Smlt3419), UniProt B2FNZ1, EC 4.2.1.20
  (1S,2R)-1-C-(indol-3-yl)glycerol 3-phosphate + L-serine = D-glyceraldehyde 3-phosphate + L-tryptophan + H2O [RHEA:10532]
  Cofactors: pyridoxal 5'-phosphate
  Evidence for the pathway: by sequence model
